L-arginine biosynthesis in Clostridium botulinum (strain 657 / Type Ba4)

Class: Amino-acid biosynthesis

Regulator: Arginine repressor, gene argR (CLJ_B2065), UniProt C3KXB9
  Location: Cytoplasm
  Function: Regulates arginine biosynthesis genes.

Sub-pathway: L-arginine from L-ornithine and carbamoyl phosphate
Step 2 of 3: Argininosuccinate synthase, gene argG (CLJ_B2901), UniProt C3L1U3, EC 6.3.4.5
  L-citrulline + L-aspartate + ATP = 2-(N(omega)-L-arginino)succinate + AMP + diphosphate + H(+) [RHEA:10932]
  Location: Cytoplasm
  Evidence for the pathway: by sequence model
Step 3 of 3: Argininosuccinate lyase, gene argH (CLJ_B2900), UniProt C3L1U2, EC 4.3.2.1
  2-(N(omega)-L-arginino)succinate = fumarate + L-arginine [RHEA:24020]
  Location: Cytoplasm
  Evidence for the pathway: by sequence model
